TTC27 (tetratricopeptide repeat domain 27)
Signalling relations curated in SPIKE. Organism: Homo sapiens.

- Interacts with: PHLDA3 (Y2H) [PMID 17145710, 17353931]; TSC22D1 (Y2H) [PMID 17145710]; PTP4A3 (Y2H) [PMID 17145710, 17353931]; BRF2 (Y2H) [PMID 17145710]